Candidate Homo sapiens genes, from OCR of the figure and alias matching: IL1B, LTB, RELB

Caption: The classical and alternative nuclear factor--κB (NF-κB) signaling pathways. The classical (canonical) pathway is activated by a large number of agonists, such as the tumor necrosis factor-α (TNFα), the interleukin (IL)-1β, lipopolysaccharides, and T-cell receptors. Activation of this pathway depends on the IκB kinase (IKK) complex, which phosphorylates the inhibitor of κBα (IκBα) to induce rapid degradation. This pathway is essential for immune responses, inflammation, tumorigenesis, and cell survival. The alternative (noncanonical) pathway is activated by a limited number of agonists, which are involved in secondary lymphoid organogenesis, mature B-cell function, and adaptive immunity. This pathway requires NF-κB-inducing kinase (NIK) and IκB kinase α (IKKα) to promote the processing of the p100 precursor into p52, which results in dimerization and activation of the p52/RelB heterodimer.
Paper: NF-κB Signaling Regulates Physiological and Pathological Chondrogenesis. Eijiro Jimi, et al. Int J Mol Sci. 2019 Dec;20(24):6275. PMC6941088, F2
Pathway figure: The classical and alternative nuclear factor-KB (NFKB) signaling pathways
